Curated chemical-gene interactions, Comparative Toxicogenomics Database (part 7 of 8)
Organism: Rattus norvegicus

- [bisphenol A co-treated with the compound co-treated with bisphenol S] results in increased expression of SNAPC4 mRNA (PMID 36041667)
- [bisphenol A co-treated with the compound co-treated with bisphenol S] results in increased expression of SND1 mRNA (PMID 36041667)
- [bisphenol A co-treated with the compound co-treated with bisphenol S] results in decreased expression of SNRNP70 mRNA (PMID 36041667)
- [bisphenol A co-treated with the compound co-treated with bisphenol S] results in increased expression of SNRPA1 mRNA (PMID 36041667)
- [bisphenol A co-treated with the compound co-treated with bisphenol S] results in decreased expression of SNRPC mRNA (PMID 36041667)
- [bisphenol A co-treated with the compound co-treated with bisphenol S] results in decreased expression of SNRPD3 mRNA (PMID 36041667)
- [bisphenol A co-treated with the compound co-treated with bisphenol S] results in decreased expression of SNX1 mRNA (PMID 36041667)
- [bisphenol A co-treated with the compound co-treated with bisphenol S] results in increased expression of SNX4 mRNA (PMID 36041667)
- [bisphenol A co-treated with the compound co-treated with bisphenol S] results in decreased expression of SNX8 mRNA (PMID 36041667)
- [bisphenol A co-treated with the compound co-treated with bisphenol S] results in increased expression of SOCS5 mRNA (PMID 36041667)
- [bisphenol A co-treated with the compound co-treated with bisphenol S] results in increased expression of SOX10 mRNA (PMID 36041667)
- [bisphenol A co-treated with the compound co-treated with bisphenol S] results in increased expression of SPARC mRNA (PMID 36041667)
- [bisphenol A co-treated with the compound co-treated with bisphenol S] results in increased expression of SPCS1 mRNA (PMID 36041667)
- [bisphenol A co-treated with the compound co-treated with bisphenol S] results in increased expression of SPMIP6 mRNA (PMID 36041667)
- [bisphenol A co-treated with the compound co-treated with bisphenol S] results in increased expression of SPOCK2 mRNA (PMID 36041667)
- [bisphenol A co-treated with the compound co-treated with bisphenol S] results in increased expression of SPOP mRNA (PMID 36041667)
- [bisphenol A co-treated with the compound co-treated with bisphenol S] results in decreased expression of SPPL2A mRNA (PMID 36041667)
- [bisphenol A co-treated with the compound co-treated with bisphenol S] results in decreased expression of SPPL2B mRNA (PMID 36041667)
- [bisphenol A co-treated with the compound co-treated with bisphenol S] results in decreased expression of SPR mRNA (PMID 36041667)
- [bisphenol A co-treated with the compound co-treated with bisphenol S] results in decreased expression of SPRYD3 mRNA (PMID 36041667)
- [bisphenol A co-treated with the compound co-treated with bisphenol S] results in increased expression of SPTAN1 mRNA (PMID 36041667)
- [bisphenol A co-treated with the compound co-treated with bisphenol S] results in decreased expression of SPTBN4 mRNA (PMID 36041667)
- [bisphenol A co-treated with the compound co-treated with bisphenol S] results in decreased expression of SQSTM1 mRNA (PMID 36041667)
- [bisphenol A co-treated with the compound co-treated with bisphenol S] results in increased expression of SRA1 mRNA (PMID 36041667)
- [bisphenol A co-treated with the compound co-treated with bisphenol S] results in decreased expression of SRC mRNA (PMID 36041667)
- [bisphenol A co-treated with the compound co-treated with bisphenol S] results in increased expression of SRP19 mRNA (PMID 36041667)
- [bisphenol A co-treated with the compound co-treated with bisphenol S] results in increased expression of SRP9 mRNA (PMID 36041667)
- [bisphenol A co-treated with the compound co-treated with bisphenol S] results in decreased expression of SRRM3 mRNA (PMID 36041667)
- [bisphenol A co-treated with the compound co-treated with bisphenol S] results in increased expression of SRRT mRNA (PMID 36041667)
- [bisphenol A co-treated with the compound co-treated with bisphenol S] results in decreased expression of SRSF1 mRNA (PMID 36041667)
- [bisphenol A co-treated with the compound co-treated with bisphenol S] results in increased expression of SS18L2 mRNA (PMID 36041667)
- [bisphenol A co-treated with the compound co-treated with bisphenol S] results in decreased expression of SSB mRNA (PMID 36041667)
- [bisphenol A co-treated with the compound co-treated with bisphenol S] results in increased expression of SSBP2 mRNA (PMID 36041667)
- [bisphenol A co-treated with the compound co-treated with bisphenol S] results in decreased expression of SSBP4 mRNA (PMID 36041667)
- [bisphenol A co-treated with the compound co-treated with bisphenol S] results in decreased expression of SSMEM1 mRNA (PMID 36041667)
- [bisphenol A co-treated with the compound co-treated with bisphenol S] results in increased expression of SSNA1 mRNA (PMID 36041667)
- [bisphenol A co-treated with the compound co-treated with bisphenol S] results in increased expression of ST3GAL2 mRNA (PMID 36041667)
- [bisphenol A co-treated with the compound co-treated with bisphenol S] results in decreased expression of ST3GAL5 mRNA (PMID 36041667)
- [bisphenol A co-treated with the compound co-treated with bisphenol S] results in decreased expression of ST6GALNAC6 mRNA (PMID 36041667)
- [bisphenol A co-treated with the compound co-treated with bisphenol S] results in increased expression of ST8SIA5 mRNA (PMID 36041667)
- [bisphenol A co-treated with the compound co-treated with bisphenol S] results in decreased expression of STAMBP mRNA (PMID 36041667)
- [bisphenol A co-treated with the compound co-treated with bisphenol S] results in decreased expression of STARD10 mRNA (PMID 36041667)
- [bisphenol A co-treated with the compound co-treated with bisphenol S] results in increased expression of STAU2 mRNA (PMID 36041667)
- [bisphenol A co-treated with the compound co-treated with bisphenol S] results in decreased expression of STIL mRNA (PMID 36041667)
- [bisphenol A co-treated with the compound co-treated with bisphenol S] results in increased expression of STIMATE mRNA (PMID 36041667)
- [bisphenol A co-treated with the compound co-treated with bisphenol S] results in decreased expression of STK16 mRNA (PMID 36041667)
- [bisphenol A co-treated with the compound co-treated with bisphenol S] results in increased expression of STK25 mRNA (PMID 36041667)
- [bisphenol A co-treated with the compound co-treated with bisphenol S] results in decreased expression of STK32C mRNA (PMID 36041667)
- [bisphenol A co-treated with the compound co-treated with bisphenol S] results in decreased expression of STK38 mRNA (PMID 36041667)
- [bisphenol A co-treated with the compound co-treated with bisphenol S] results in decreased expression of STK40 mRNA (PMID 36041667)
- [bisphenol A co-treated with the compound co-treated with bisphenol S] results in increased expression of STMN3 mRNA (PMID 36041667)
- [bisphenol A co-treated with the compound co-treated with bisphenol S] results in decreased expression of STMN4 mRNA (PMID 36041667)
- [bisphenol A co-treated with the compound co-treated with bisphenol S] results in decreased expression of STOML1 mRNA (PMID 36041667)
- [bisphenol A co-treated with the compound co-treated with bisphenol S] results in increased expression of STUB1 mRNA (PMID 36041667)
- [bisphenol A co-treated with the compound co-treated with bisphenol S] results in increased expression of STX16 mRNA (PMID 36041667)
- [bisphenol A co-treated with the compound co-treated with bisphenol S] results in decreased expression of STX1B mRNA (PMID 36041667)
- [bisphenol A co-treated with the compound co-treated with bisphenol S] results in increased expression of STX4 mRNA (PMID 36041667)
- [bisphenol A co-treated with the compound co-treated with bisphenol S] results in increased expression of SUGP2 mRNA (PMID 36041667)
- [bisphenol A co-treated with the compound co-treated with bisphenol S] results in increased expression of SUMF1 mRNA (PMID 36041667)
- [bisphenol A co-treated with the compound co-treated with bisphenol S] results in decreased expression of SUMO2 mRNA (PMID 36041667)
- [bisphenol A co-treated with the compound co-treated with bisphenol S] results in increased expression of SUPT20H mRNA (PMID 36041667)
- [bisphenol A co-treated with the compound co-treated with bisphenol S] results in decreased expression of SUSD4 mRNA (PMID 36041667)
- [bisphenol A co-treated with the compound co-treated with bisphenol S] results in decreased expression of SUSD6 mRNA (PMID 36041667)
- [bisphenol A co-treated with the compound co-treated with bisphenol S] results in decreased expression of SVIP mRNA (PMID 36041667)
- [bisphenol A co-treated with the compound co-treated with bisphenol S] results in decreased expression of SVOP mRNA (PMID 36041667)
- [bisphenol A co-treated with the compound co-treated with bisphenol S] results in decreased expression of SWI5 mRNA (PMID 36041667)
- [bisphenol A co-treated with the compound co-treated with bisphenol S] results in increased expression of SYBU mRNA (PMID 36041667)
- [bisphenol A co-treated with the compound co-treated with bisphenol S] results in decreased expression of SYMPK mRNA (PMID 36041667)
- [bisphenol A co-treated with the compound co-treated with bisphenol S] results in increased expression of SYN2 mRNA (PMID 36041667)
- [bisphenol A co-treated with the compound co-treated with bisphenol S] results in decreased expression of SYNC mRNA (PMID 36041667)
- [bisphenol A co-treated with the compound co-treated with bisphenol S] results in increased expression of SYT11 mRNA (PMID 36041667)
- [bisphenol A co-treated with the compound co-treated with bisphenol S] results in decreased expression of SZRD1 mRNA (PMID 36041667)
- [bisphenol A co-treated with the compound co-treated with bisphenol S] results in decreased expression of TACC1 mRNA (PMID 36041667)
- [bisphenol A co-treated with the compound co-treated with bisphenol S] results in decreased expression of TAF8 mRNA (PMID 36041667)
- [bisphenol A co-treated with the compound co-treated with bisphenol S] results in decreased expression of TAP1 mRNA (PMID 36041667)
- [bisphenol A co-treated with the compound co-treated with bisphenol S] results in decreased expression of TAPBP mRNA (PMID 36041667)
- [bisphenol A co-treated with the compound co-treated with bisphenol S] results in increased expression of TBCE mRNA (PMID 36041667)
- [bisphenol A co-treated with the compound co-treated with bisphenol S] results in increased expression of TCEAL5 mRNA (PMID 36041667)
- [bisphenol A co-treated with the compound co-treated with bisphenol S] results in increased expression of TCP1 mRNA (PMID 36041667)
- [bisphenol A co-treated with the compound co-treated with bisphenol S] results in decreased expression of TDRD15 mRNA (PMID 36041667)
- [bisphenol A co-treated with the compound co-treated with bisphenol S] results in increased expression of TECR mRNA (PMID 36041667)
- [bisphenol A co-treated with the compound co-treated with bisphenol S] results in decreased expression of TEDC2 mRNA (PMID 36041667)
- [bisphenol A co-treated with the compound co-treated with bisphenol S] results in decreased expression of TEN1 mRNA (PMID 36041667)
- [bisphenol A co-treated with the compound co-treated with bisphenol S] results in decreased expression of TENM4 mRNA (PMID 36041667)
- [bisphenol A co-treated with the compound co-treated with bisphenol S] results in increased expression of TEPSIN mRNA (PMID 36041667)
- [bisphenol A co-treated with the compound co-treated with bisphenol S] results in increased expression of TESC mRNA (PMID 36041667)
- [bisphenol A co-treated with the compound co-treated with bisphenol S] results in decreased expression of TEX10 mRNA (PMID 36041667)
- [bisphenol A co-treated with the compound co-treated with bisphenol S] results in increased expression of TF mRNA (PMID 36041667)
- [bisphenol A co-treated with the compound co-treated with bisphenol S] results in decreased expression of TFPT mRNA (PMID 36041667)
- [bisphenol A co-treated with the compound co-treated with bisphenol S] results in increased expression of THEM6 mRNA (PMID 36041667)
- [bisphenol A co-treated with the compound co-treated with bisphenol S] results in decreased expression of THOP1 mRNA (PMID 36041667)
- [bisphenol A co-treated with the compound co-treated with bisphenol S] results in decreased expression of THRB mRNA (PMID 36041667)
- [bisphenol A co-treated with the compound co-treated with bisphenol S] results in increased expression of THTPA mRNA (PMID 36041667)
- [bisphenol A co-treated with the compound co-treated with bisphenol S] results in increased expression of THY1 mRNA (PMID 36041667)
- [bisphenol A co-treated with the compound co-treated with bisphenol S] results in increased expression of TIAM2 mRNA (PMID 36041667)
- [bisphenol A co-treated with the compound co-treated with bisphenol S] results in increased expression of TIMM10 mRNA (PMID 36041667)
- [bisphenol A co-treated with the compound co-treated with bisphenol S] results in increased expression of TIMM23 mRNA (PMID 36041667)
- [bisphenol A co-treated with the compound co-treated with bisphenol S] results in decreased expression of TIMM9 mRNA (PMID 36041667)
- [bisphenol A co-treated with the compound co-treated with bisphenol S] results in decreased expression of TKT mRNA (PMID 36041667)
- [bisphenol A co-treated with the compound co-treated with bisphenol S] results in decreased expression of TLCD2 mRNA (PMID 36041667)
- [bisphenol A co-treated with the compound co-treated with bisphenol S] results in decreased expression of TLCD3B mRNA (PMID 36041667)
- [bisphenol A co-treated with the compound co-treated with bisphenol S] results in increased expression of TM2D3 mRNA (PMID 36041667)
- [bisphenol A co-treated with the compound co-treated with bisphenol S] results in decreased expression of TM4SF19 mRNA (PMID 36041667)
- [bisphenol A co-treated with the compound co-treated with bisphenol S] results in decreased expression of TM7SF2 mRNA (PMID 36041667)
- [bisphenol A co-treated with the compound co-treated with bisphenol S] results in increased expression of TMBIM6 mRNA (PMID 36041667)
- [bisphenol A co-treated with the compound co-treated with bisphenol S] results in decreased expression of TMC5 mRNA (PMID 36041667)
- [bisphenol A co-treated with the compound co-treated with bisphenol S] results in increased expression of TMED3 mRNA (PMID 36041667)
- [bisphenol A co-treated with the compound co-treated with bisphenol S] results in decreased expression of TMED9 mRNA (PMID 36041667)
- [bisphenol A co-treated with the compound co-treated with bisphenol S] results in increased expression of TMEM108 mRNA (PMID 36041667)
- [bisphenol A co-treated with the compound co-treated with bisphenol S] results in decreased expression of TMEM120A mRNA (PMID 36041667)
- [bisphenol A co-treated with the compound co-treated with bisphenol S] results in increased expression of TMEM129 mRNA (PMID 36041667)
- [bisphenol A co-treated with the compound co-treated with bisphenol S] results in decreased expression of TMEM143 mRNA (PMID 36041667)
- [bisphenol A co-treated with the compound co-treated with bisphenol S] results in decreased expression of TMEM145 mRNA (PMID 36041667)
- [bisphenol A co-treated with the compound co-treated with bisphenol S] results in decreased expression of TMEM14A mRNA (PMID 36041667)
- [bisphenol A co-treated with the compound co-treated with bisphenol S] results in decreased expression of TMEM150B mRNA (PMID 36041667)
- [bisphenol A co-treated with the compound co-treated with bisphenol S] results in decreased expression of TMEM151A mRNA (PMID 36041667)
- [bisphenol A co-treated with the compound co-treated with bisphenol S] results in decreased expression of TMEM160 mRNA (PMID 36041667)
- [bisphenol A co-treated with the compound co-treated with bisphenol S] results in increased expression of TMEM163 mRNA (PMID 36041667)
- [bisphenol A co-treated with the compound co-treated with bisphenol S] results in increased expression of TMEM176B mRNA (PMID 36041667)
- [bisphenol A co-treated with the compound co-treated with bisphenol S] results in decreased expression of TMEM183A mRNA (PMID 36041667)
- [bisphenol A co-treated with the compound co-treated with bisphenol S] results in increased expression of TMEM218 mRNA (PMID 36041667)
- [bisphenol A co-treated with the compound co-treated with bisphenol S] results in increased expression of TMEM242 mRNA (PMID 36041667)
- [bisphenol A co-treated with the compound co-treated with bisphenol S] results in decreased expression of TMEM243 mRNA (PMID 36041667)
- [bisphenol A co-treated with the compound co-treated with bisphenol S] results in decreased expression of TMEM25 mRNA (PMID 36041667)
- [bisphenol A co-treated with the compound co-treated with bisphenol S] results in decreased expression of TMEM256 mRNA (PMID 36041667)
- [bisphenol A co-treated with the compound co-treated with bisphenol S] results in decreased expression of TMEM259 mRNA (PMID 36041667)
- [bisphenol A co-treated with the compound co-treated with bisphenol S] results in increased expression of TMEM260 mRNA (PMID 36041667)
- [bisphenol A co-treated with the compound co-treated with bisphenol S] results in decreased expression of TMEM269 mRNA (PMID 36041667)
- [bisphenol A co-treated with the compound co-treated with bisphenol S] results in decreased expression of TMEM30A mRNA (PMID 36041667)
- [bisphenol A co-treated with the compound co-treated with bisphenol S] results in decreased expression of TMEM35A mRNA (PMID 36041667)
- [bisphenol A co-treated with the compound co-treated with bisphenol S] results in increased expression of TMEM44 mRNA (PMID 36041667)
- [bisphenol A co-treated with the compound co-treated with bisphenol S] results in increased expression of TMEM50B mRNA (PMID 36041667)
- [bisphenol A co-treated with the compound co-treated with bisphenol S] results in decreased expression of TMEM63C mRNA (PMID 36041667)
- [bisphenol A co-treated with the compound co-treated with bisphenol S] results in decreased expression of TMEM70 mRNA (PMID 36041667)
- [bisphenol A co-treated with the compound co-treated with bisphenol S] results in decreased expression of TMEM87A mRNA (PMID 36041667)
- [bisphenol A co-treated with the compound co-treated with bisphenol S] results in increased expression of TMEM98 mRNA (PMID 36041667)
- [bisphenol A co-treated with the compound co-treated with bisphenol S] results in decreased expression of TMUB1 mRNA (PMID 36041667)
- [bisphenol A co-treated with the compound co-treated with bisphenol S] results in decreased expression of TNFRSF21 mRNA (PMID 36041667)
- [bisphenol A co-treated with the compound co-treated with bisphenol S] results in decreased expression of TNFRSF26 mRNA (PMID 36041667)
- [bisphenol A co-treated with the compound co-treated with bisphenol S] results in decreased expression of TNK2 mRNA (PMID 36041667)
- [bisphenol A co-treated with the compound co-treated with bisphenol S] results in decreased expression of TNPO3 mRNA (PMID 36041667)
- [bisphenol A co-treated with the compound co-treated with bisphenol S] results in increased expression of TNS3 mRNA (PMID 36041667)
- [bisphenol A co-treated with the compound co-treated with bisphenol S] results in decreased expression of TOLLIP mRNA (PMID 36041667)
- [bisphenol A co-treated with the compound co-treated with bisphenol S] results in decreased expression of TOP3B mRNA (PMID 36041667)
- [bisphenol A co-treated with the compound co-treated with bisphenol S] results in increased expression of TOR2A mRNA (PMID 36041667)
- [bisphenol A co-treated with the compound co-treated with bisphenol S] results in decreased expression of TOX2 mRNA (PMID 36041667)
- [bisphenol B co-treated with the compound co-treated with bisphenol S co-treated with NG-Nitroarginine Methyl Ester] results in increased expression of TP53 mRNA (PMID 39577800)
- [bisphenol B co-treated with the compound co-treated with bisphenol S] results in increased expression of TP53 mRNA (PMID 39577800)
- thymoquinone inhibits the reaction [[bisphenol B co-treated with the compound co-treated with bisphenol S co-treated with NG-Nitroarginine Methyl Ester] results in increased expression of TP53 mRNA] (PMID 39577800)
- thymoquinone inhibits the reaction [[bisphenol B co-treated with the compound co-treated with bisphenol S] results in increased expression of TP53 mRNA] (PMID 39577800)
- [bisphenol A co-treated with the compound co-treated with bisphenol S] results in decreased expression of TP53INP2 mRNA (PMID 36041667)
- [bisphenol A co-treated with the compound co-treated with bisphenol S] results in decreased expression of TPI1 mRNA (PMID 36041667)
- [bisphenol A co-treated with the compound co-treated with bisphenol S] results in decreased expression of TPSG1 mRNA (PMID 36041667)
- [bisphenol A co-treated with the compound co-treated with bisphenol S] results in increased expression of TRA2B mRNA (PMID 36041667)
- [bisphenol A co-treated with the compound co-treated with bisphenol S] results in decreased expression of TRAF4 mRNA (PMID 36041667)
- [bisphenol A co-treated with the compound co-treated with bisphenol S] results in increased expression of TRAFD1 mRNA (PMID 36041667)
- [bisphenol A co-treated with the compound co-treated with bisphenol S] results in decreased expression of TRAPPC14 mRNA (PMID 36041667)
- [bisphenol A co-treated with the compound co-treated with bisphenol S] results in decreased expression of TRAPPC3 mRNA (PMID 36041667)
- [bisphenol A co-treated with the compound co-treated with bisphenol S] results in increased expression of TRIM11 mRNA (PMID 36041667)
- [bisphenol A co-treated with the compound co-treated with bisphenol S] results in increased expression of TRIM17 mRNA (PMID 36041667)
- [bisphenol A co-treated with the compound co-treated with bisphenol S] results in increased expression of TRIM28 mRNA (PMID 36041667)
- [bisphenol A co-treated with the compound co-treated with bisphenol S] results in decreased expression of TRIM44 mRNA (PMID 36041667)
- [bisphenol A co-treated with the compound co-treated with bisphenol S] results in decreased expression of TRIM8 mRNA (PMID 36041667)
- [bisphenol A co-treated with the compound co-treated with bisphenol S] results in increased expression of TRIO mRNA (PMID 36041667)
- [bisphenol A co-treated with the compound co-treated with bisphenol S] results in increased expression of TRMT1L mRNA (PMID 36041667)
- [bisphenol A co-treated with the compound co-treated with bisphenol S] results in increased expression of TRNAU1AP mRNA (PMID 36041667)
- [bisphenol A co-treated with the compound co-treated with bisphenol S] results in decreased expression of TRPC1 mRNA (PMID 36041667)
- [bisphenol A co-treated with the compound co-treated with bisphenol S] results in increased expression of TRPV6 mRNA (PMID 36041667)
- [bisphenol A co-treated with the compound co-treated with bisphenol S] results in increased expression of TSHZ2 mRNA (PMID 36041667)
- [bisphenol A co-treated with the compound co-treated with bisphenol S] results in decreased expression of TSPOAP1 mRNA (PMID 36041667)
- [bisphenol A co-treated with the compound co-treated with bisphenol S] results in decreased expression of TSTD1 mRNA (PMID 36041667)
- [bisphenol A co-treated with the compound co-treated with bisphenol S] results in decreased expression of TTC21A mRNA (PMID 36041667)
- [bisphenol A co-treated with the compound co-treated with bisphenol S] results in decreased expression of TTC38 mRNA (PMID 36041667)
- [bisphenol A co-treated with the compound co-treated with bisphenol S] results in decreased expression of TTC7B mRNA (PMID 36041667)
- [bisphenol A co-treated with the compound co-treated with bisphenol S] results in decreased expression of TTC9B mRNA (PMID 36041667)
- [bisphenol A co-treated with the compound co-treated with bisphenol S] results in increased expression of TTC9C mRNA (PMID 36041667)
- [bisphenol A co-treated with the compound co-treated with bisphenol S] results in increased expression of TTI1 mRNA (PMID 36041667)
- [bisphenol A co-treated with the compound co-treated with bisphenol S] results in decreased expression of TTYH3 mRNA (PMID 36041667)
- [bisphenol A co-treated with the compound co-treated with bisphenol S] results in decreased expression of TUBA1A mRNA (PMID 36041667)
- [bisphenol A co-treated with the compound co-treated with bisphenol S] results in decreased expression of TUBA4A mRNA (PMID 36041667)
- [bisphenol A co-treated with the compound co-treated with bisphenol S] results in decreased expression of TUBB1 mRNA (PMID 36041667)
- [bisphenol A co-treated with the compound co-treated with bisphenol S] results in decreased expression of TUBB2A mRNA (PMID 36041667)
- [bisphenol A co-treated with the compound co-treated with bisphenol S] results in increased expression of TUBB4B mRNA (PMID 36041667)
- [bisphenol A co-treated with the compound co-treated with bisphenol S] results in decreased expression of TWF2 mRNA (PMID 36041667)
- [bisphenol A co-treated with the compound co-treated with bisphenol S] results in increased expression of TXN2 mRNA (PMID 36041667)
- [bisphenol A co-treated with the compound co-treated with bisphenol S] results in decreased expression of TXNDC5 mRNA (PMID 36041667)
- [bisphenol A co-treated with the compound co-treated with bisphenol S] results in decreased expression of TXNL4A mRNA (PMID 36041667)
- [bisphenol A co-treated with the compound co-treated with bisphenol S] results in decreased expression of U2AF1 mRNA (PMID 36041667)
- [bisphenol A co-treated with the compound co-treated with bisphenol S] results in increased expression of UBA1 mRNA (PMID 36041667)
- [bisphenol A co-treated with the compound co-treated with bisphenol S] results in increased expression of UBALD1 mRNA (PMID 36041667)
- [bisphenol A co-treated with the compound co-treated with bisphenol S] results in decreased expression of UBAP2 mRNA (PMID 36041667)
- [bisphenol A co-treated with the compound co-treated with bisphenol S] results in decreased expression of UBE2Q2 mRNA (PMID 36041667)
- [bisphenol A co-treated with the compound co-treated with bisphenol S] results in increased expression of UBE2QL1 mRNA (PMID 36041667)
- [bisphenol A co-treated with the compound co-treated with bisphenol S] results in decreased expression of UBE2S mRNA (PMID 36041667)
- [bisphenol A co-treated with the compound co-treated with bisphenol S] results in increased expression of UBL3 mRNA (PMID 36041667)
- [bisphenol A co-treated with the compound co-treated with bisphenol S] results in decreased expression of UBTF mRNA (PMID 36041667)
- [bisphenol A co-treated with the compound co-treated with bisphenol S] results in decreased expression of UCHL3 mRNA (PMID 36041667)
- [bisphenol A co-treated with the compound co-treated with bisphenol S] results in increased expression of UFC1 mRNA (PMID 36041667)
- [bisphenol A co-treated with the compound co-treated with bisphenol S] results in decreased expression of UGT2B37 mRNA (PMID 36041667)
- [bisphenol A co-treated with the compound co-treated with bisphenol S] results in decreased expression of ULK1 mRNA (PMID 36041667)
- [bisphenol A co-treated with the compound co-treated with bisphenol S] results in decreased expression of UNC50 mRNA (PMID 36041667)
- [bisphenol A co-treated with the compound co-treated with bisphenol S] results in increased expression of UQCR10-PS1 mRNA (PMID 36041667)
- [bisphenol A co-treated with the compound co-treated with bisphenol S] results in decreased expression of UQCRB mRNA (PMID 36041667)
- [bisphenol A co-treated with the compound co-treated with bisphenol S] results in decreased expression of UQCRC1 mRNA (PMID 36041667)
- [bisphenol A co-treated with the compound co-treated with bisphenol S] results in increased expression of UQCRC2 mRNA (PMID 36041667)
- [bisphenol A co-treated with the compound co-treated with bisphenol S] results in increased expression of UQCRFS1 mRNA (PMID 36041667)
- [bisphenol A co-treated with the compound co-treated with bisphenol S] results in decreased expression of URGCP mRNA (PMID 36041667)
- [bisphenol A co-treated with the compound co-treated with bisphenol S] results in decreased expression of USP33 mRNA (PMID 36041667)
- [bisphenol A co-treated with the compound co-treated with bisphenol S] results in decreased expression of USP35 mRNA (PMID 36041667)
- [bisphenol A co-treated with the compound co-treated with bisphenol S] results in increased expression of USP5 mRNA (PMID 36041667)
- [bisphenol A co-treated with the compound co-treated with bisphenol S] results in increased expression of VAMP3 mRNA (PMID 36041667)
- [bisphenol A co-treated with the compound co-treated with bisphenol S] results in decreased expression of VARS2 mRNA (PMID 36041667)

Compound: bisphenol F (MeSH C000611646)
